Pathway figure: Imidazoline-triggered activation of Alpha-adrenergic receptors leading to vasoconstriction of smooth muscle
Paper: Part 1 - imidazolines and the changing face of nasal decongestants. Rebecca J. Stinson, et al. Front Pharmacol. 2025 Nov 28;16(NA). PMC12698654, F2
Candidate Homo sapiens genes, from OCR of the figure and alias matching: CAMP

Caption: Imidazoline-triggered activation of α-adrenergic receptors leading to vasoconstriction of smooth muscle. Binding of an imidazoline derivative to the α1A-adrenergic receptor. (A) activates the receptor (B), this subsequently activates the phospholipase C-inositol triphosphate-diacylglycerol pathway (C,D), which increases intracellular calcium (E) and activates protein kinase C (F) leading to vasoconstriction of the smooth muscle. Alternatively, an imidazoline derivate binds to α2B-adrenergic receptor (1), resulting in receptor activation (2) which subsequently increases adenylyl cyclase (3) and cAMP production (4) leading to vasoconstriction
